RHEA:65304: verruculide A + 2-oxoglutarate + O2 = chrodrimanin T + succinate + CO2

Left side:
- verruculide A: CHEBI:156413; formula C25H30O5, charge 0; SMILES C[C@@H]1Cc2c3c(cc(O)c2C(=O)O1)O[C@@]1(C)CC[C@H]2C(C)(C)C(=O)C=C[C@]2(C)[C@@H]1C3
- 2-oxoglutarate [2-oxoglutarate(2−)]: CHEBI:16810; formula C5H4O5, charge -2; SMILES O=C([O-])CCC(=O)C(=O)[O-]
- O2 [dioxygen]: CHEBI:15379; formula O2, charge 0; SMILES O=O
Right side:
- chrodrimanin T: CHEBI:156414; formula C25H30O6, charge 0; SMILES C[C@H]1OC(=O)c2c(O)cc3c(c2[C@H]1O)C[C@H]1[C@@]2(C)C=CC(=O)C(C)(C)[C@@H]2CC[C@]1(C)O3
- succinate [succinate(2−)]: CHEBI:30031; formula C4H4O4, charge -2; SMILES O=C([O-])CCC(=O)[O-]
- CO2 [carbon dioxide]: CHEBI:16526; formula CO2, charge 0; SMILES O=C=O
Reaction SMILES (left to right): [H][C@@]12CC3=C4C[C@@H](C)OC(=O)C4=C(O)C=C3O[C@@]1(C)CC[C@@]1([H])C(C)(C)C(=O)C=C[C@]21C.O=C([O-])CCC(=O)C(=O)[O-].O=O>>[H][C@@]12CC3=C4C(=C(O)C=C3O[C@@]1(C)CC[C@@]1([H])C(C)(C)C(=O)C=C[C@]21C)C(=O)O[C@H](C)[C@@H]4O.O=C([O-])CCC(=O)[O-].O=C=O
Status: approved, chemically balanced.

Enzymes curated in Swiss-Prot (1 proteins, 1 organisms):
- Talaromyces verruculosus (Penicillium verruculosum): cdmD, Dioxygenase cdmD (A0A3G9GR23; physiological direction left-to-right; experimental; PMID:30417647)

Literature: PMID:30417647
